Reaction catalysed:
- sarcosine + O2 + H2O = formaldehyde + glycine + H2O2
Rhea reactions: sarcosine + O2 + H2O = glycine + formaldehyde + H2O2 (RHEA:13313)
Cofactors recorded on its proteins: FAD (12)

Swiss-Prot proteins (12 in 12 organisms):
- Arabidopsis thaliana (Mouse-ear cress): At2g24580 (Q9SJA7)
- Arthrobacter sp. (strain TE1826): soxA (P40873)
- Bacillus sp. (strain B-0618): soxA (P40859)
- Bacillus sp. (strain NS-129): soxA (P23342)
- Bos taurus (Bovine): PIPOX (Q29RU9)
- Caenorhabditis elegans: C15B12.1 (Q18006)
- Dictyostelium discoideum (Social amoeba): DDB_G0291301 (Q54EW2)
- Homo sapiens (Human): PIPOX (Q9P0Z9)
- Mus musculus (Mouse): Pipox (Q9D826)
- Streptomyces avermitilis (strain ATCC 31267 / DSM 46492 / JCM 5070 / NBRC 14893 / NCIMB 12804 / NRRL 8165 / MA-4680): soxA (Q827H4)
- Streptomyces sp. (strain KB210-8SY): soxA (P40854)
- Verticillium dahliae (strain VdLs.17 / ATCC MYA-4575 / FGSC 10137) (Verticillium wilt): SOX1 (G2XDI2)

This is EC 1.5.3.1, sarcosine oxidasee (formaldehyde-forming).
Other names: monomeric sarcosine oxidase; MSOX; sarcosine oxidasee
Class: Oxidoreductases (EC 1.-.-.-) > Acting on the CH-NH group of donors (EC 1.5.-.-) > With oxygen as acceptor (EC 1.5.3.-)
Comments:
- The enzyme, reported from bacteria and fungi, catalyzes the oxidative demethylation of sarcosine.
- It contains a FAD cofactor bound to an L-cysteine residue. cf. EC 1.5.3.24.
